Causal activity model. Organism: Danio rerio.

1. activity of rgp1 [PMID 36843607]
   is causally upstream of or within regulation of cartilage development [PMID 36843607]
2. activity of rgp1 [PMID 36843607]
   is causally upstream of or within extracellular matrix constituent secretion [PMID 36843607]
Other statements:
- extracellular matrix constituent secretion
- molecular_function
- regulation of cartilage development
- rgp1

Gene products: rgp1

Model: Extracellular matrix constituent secretion enabled by rgp1 Drer